Pathway figure: Enzymes in C
Paper: Gene regulation in Cryptosporidium: New insights and unanswered questions. Samantha Gunasekera, et al. Curr Res Parasitol Vector Borne Dis. 2025;8(NA). PMC12246861, F1
Possible Homo sapiens genes, matched automatically to the figure's text: HDAC1, ME3, SET

Caption: Enzymes in C. parvum with possible roles in post-translational modifications of histone tails. A Schematic diagram of chromatin and histone octamer structure. BCryptosporidium parvum does possess GNAT family HAT orthologs but the HAT pathway has been shaded grey since none have been functionally confirmed. CCryptosporidium parvum encodes three RPD3 family HDACs which have been demonstrated to bind histone tails, and one Sir2 family HDAC that has not been experimentally confirmed (shown in grey). D Seven out of eight SET family proteins in C. parvum were identified as putative histone methyltransferases (Sawant et al., 2022). Created in Biorender. Gunasekera, S. (2025) https://BioRender.com/wp3u43V
